A KEGG ortholog group

The ortholog described above: metal iron transporter
KEGG ortholog K12346
Symbol: SMF

Genes in model organisms:
- Saccharomyces cerevisiae (budding yeast): SMF2, SMF3, SMF1
- Schizosaccharomyces pombe (fission yeast): pdt1
